SynGO synapse annotation of Kcnj6
Organism: Mus musculus
Type: Gene Ontology causal activity model
Rationale: p.36213: FIG. 1. Inwardly rectifying channel currents are seen when GIRK2 and GIRK3 are co-expressed in CHO-K1 cells. CHO-K1 cells expressing GIRK2 and GIRK3 were analyzed by patch clamp in the inside-out configuration in symmetrical 140 mM K rule: NAS_MFCC-BP rationale: Protein has voltage-gated ion channel activity and is localized in teh presynaptic membrane (show with high-resolution technique). The inference to term 'voltage-gated ion channel activity involved in regulation of presynaptic membrane potential (GO:0099508)' is trivial and non-controversial. Pinf_CC: [P48542] SyNGO ID 285 (PMID:19558451, EM). Experimental description: Clone species not mentioned in MM: p.36211: CHO-K1 cells were transfected using TransIt. 14/3/2017 Pim - Species of KCNJ6 construct traced back to PMID:8658170 where properties of mouse GIRK2 is compared to mutated GIRK2 in 'weaver' mice.
Gene products: Kcnj6

Annotated activities:
1. voltage-gated monoatomic ion channel activity involved in regulation of presynaptic membrane potential, enabled by Kcnj6 [author statement without traceable support, cell-based assay, over expression analysis, patch-clamp recording: PMID 10956667]